Organism: Homo sapiens
Source: HumanCyc (gene list; steps from MetaCyc)

Reactions in order:
1. L-dopachrome => 5,6-dihydroxyindole-2-carboxylate (EC 5.3.3.12)
   enzyme: L-dopachrome tautomerase, encoded by DCT; located in membrane
   enzyme: Short transient receptor potential channel 1, encoded by TRPC1; located in plasma membrane
2. 2 H+ + 5,6-dihydroxyindole-2-carboxylate + oxygen => 2 H2O + indole-5,6-quinone-2-carboxylate
   enzyme: 5,6-dihydroxyindole-2-carboxylic acid oxidase, encoded by TYRP1; located in membrane
   enzyme: 5,6-dihydroxyindole-2-carboxylate monooxygenase, encoded by TYR; located in membrane; evidence: experimental, PMID 11171088. Note: Two different approaches, comparison of the catalytic activities of human melanocytic cell lines expressing the full set of melanogenic enzymes or deficient in TYRP1, and transient expression of human HS01248 and murine tyr genes in COS7 cells, were used to demonstrate that the human tyrosinase functions as a DHICA oxidase. On the other hand, in mice the product of G-11989 catalyzes this function [PMID 11171088]. Tyrosinases use molecular oxygen to catalyze two different enzymatic reactions, (i) the ortho-hydroxylation of monophenols to ortho-diphenols (monophenolase, cresolase acticity) and (ii) the oxidation of ortho-diphenols to ortho-quinones (diphenolase, catecholase activity) [PMID 10820445]. In addition, the human enzyme was shown to catalyze the oxidation of a different melanin intermediate, 5,6-dihydroxyindole-2-carboxylate [PMID 11171088]. The mammalian tyrosinase is a melanocyte-specific enzyme critical for the synthesis of melanin, which takes place in a post-Golgi compartment termed the melanosome. It converts L-tyrosine to L-dopa and L-dopa to dopaquinone. Tyrosinase has been purified from human skin [PMID 6814365]. A cDNA encoding the human tyrosinase gene has been cloned and sequenced [PMID 2823263], and the chromosomal gene has been sequenced and mapped to chromosome 11 (q14-q21) [PMID 3146546, 1903356]. Expression of the human tyrosinase precursor cDNA in mouse cells led to synthesis and expression of active tyrosinase, and to stable production of melanin. [PMID 2504160, 2499655]. Oculocutaneous albinism (OCA) types 1, 2 and 3 are caused by mutations in the genes encoding tyrosinase (HS01248), tyrosinase-related protein 1 (TYRP1; also known as TRP1 and gp75), and the P protein (OCA2), respectively [PMID 2120217, 10823941, 11858948]. The P protein modulates the processing and transport of tyrosinase [PMID 8366027]. Mutations in HS01248 can also cause autosomal recessive ocular albinism (AROA), a disorder that affects vision [PMID 7704033]
3. H+ + L-dopachrome => 5,6-dihydroxyindole + CO2
   no enzyme is linked to this step in the database
4. 5,6-dihydroxyindole + 2 H+ + oxygen => indole-5,6-quinone + 2 H2O
   enzyme: 5,6-dihydroxyindole monooxygenase, encoded by TYR; located in membrane; evidence: experimental. Note: Tyrosinases use molecular oxygen to catalyze two different enzymatic reactions, (i) the ortho-hydroxylation of monophenols to ortho-diphenols (monophenolase, cresolase acticity) and (ii) the oxidation of ortho-diphenols to ortho-quinones (diphenolase, catecholase activity) [PMID 10820445]. In addition, the human enzyme was shown to catalyze the oxidation of a different melanin intermediate, 5,6-dihydroxyindole-2-carboxylate [PMID 11171088]. The mammalian tyrosinase is a melanocyte-specific enzyme critical for the synthesis of melanin, which takes place in a post-Golgi compartment termed the melanosome. It converts L-tyrosine to L-dopa and L-dopa to dopaquinone. Tyrosinase has been purified from human skin [PMID 6814365]. A cDNA encoding the human tyrosinase gene has been cloned and sequenced [PMID 2823263], and the chromosomal gene has been sequenced and mapped to chromosome 11 (q14-q21) [PMID 3146546, 1903356]. Expression of the human tyrosinase precursor cDNA in mouse cells led to synthesis and expression of active tyrosinase, and to stable production of melanin. [PMID 2504160, 2499655]. Oculocutaneous albinism (OCA) types 1, 2 and 3 are caused by mutations in the genes encoding tyrosinase (HS01248), tyrosinase-related protein 1 (TYRP1; also known as TRP1 and gp75), and the P protein (OCA2), respectively [PMID 2120217, 10823941, 11858948]. The P protein modulates the processing and transport of tyrosinase [PMID 8366027]. Mutations in HS01248 can also cause autosomal recessive ocular albinism (AROA), a disorder that affects vision [PMID 7704033]
5. indole-5,6-quinone + indole-5,6-quinone-2-carboxylate => melanochrome
   no enzyme is linked to this step in the database
   follows step 2
6. melanochrome => eumelanin
   no enzyme is linked to this step in the database

Genes (4): DCT, TRPC1, TYRP1, TYR

This is the pathway eumelanin biosynthesis

Identifier: PWY-6498
Synonyms: melanochrome biosynthesis; melanogenesis
Pathway class: Other Biosynthesis
Expected taxonomic range: Eukaryota; Bacteria
References: PMID 9758418, 8027058, 18042623, 7813420, 7855068, 9822646, 4031539, 19374959, 11171088, 11775055, 7787879

Summary (from the reference record of this pathway):
Eumelanin is a common type of melanin pigment, which is found in hair and skin. There are two types of eumelanin, black and brown, which differ by their pattern of polymer bonds. A small amount of black eumelanin in the absence of other pigments causes grey hair, while a small amount of brown eumelanin in the absence of other pigments causes yellow (blond) color hair.

Spectroscopic studies of the biosynthesis of eumelanin showed that it takes place in three chromophoric phases. The first phase corresponds to the formation of the red pigment L-dopachrome (λmax 475 nm) (see L-dopachrome biosynthesis). The second phase corresponds to a purple intermediate, which was designated melanochrome, with a broad absorption maximum at 540 nm, and the third phase is characterized by a general absorption due to eumelanin [Napolitano85].

The oxidation of L-dopachrome to melanochrome occurs spontaneously in vitro but has been shown to be under enzymatic control in vivo. L-dopachrome is converted into two compounds - a spontaneous decarboxylation to 5,6-dihydroxyindole, and an enzymatic tautomerization to 5,6-dihydroxyindole-2-carboxylate [PMID 4031539]. Both of these products are then oxidized to quinones, which are polymerized to form melanochrome and eventually eumelanin.

In vertebrates, the pathway involves the activities of three related proteins, all members of the tyrosinase gene family: tyrosinase (TYR), tyrosinase-related protein 1 (Tyrp1) and tyrosinase-related protein 2 (Dct).

The enzymatic activities of tyrosinase and tyrosinase-related protein 2 (L-dopachrome tautomerase) are well established. Tyrosinase is the initial, rate-limiting enzyme of melanogenesis, catalyzing the first two steps from L-tyrosine via L-dopa to dopaquinone, which goes through a series of spontaneous reactions yielding L-dopachrome (see L-dopachrome biosynthesis). Subsequently, the Dct-encoded L-dopachrome tautomerase converts L-dopachrome into 5,6-dihydroxyindole-2-carboxylate (DHICA).

The role of the third family member, Tyrp1, is less clear. Despite its structural similarity to Tyr and Dct, the enzymatic function of Tyrp1 is controversial and might be species-specific [PMID 11775055]. A 5,6-dihydroxyindole-2-carboxylate monooxygenase (DHICA oxidase) activity has been demonstrated for the murine Tyrp1 protein [PMID 8027058, 7813420, 7855068], but in humans TYR and not TYRP1 performs this function [PMID 9758418, 11171088]. As Tyr and Tyrp1 are part of the 'melanogenic complex' and are known to form heterodimers, it is possible that the main function of human Tyrp1 is to stabilize tyrosinase [PMID 7787879, 9822646, 18042623].

The two products of L-dopachrome oxidation, indole-5,6-quinone and indole-5,6-quinone-2-carboxylate, polymerize to form a mixture of different dimers and trimers, known under the name melanochrome. The polymerization can be induced by the presence of certain metal ions such as Ni2+ or Zn2+ [Napolitano85], but could also be catalyzed enzymatically by tyrosinase or by peroxidases. Different routes were shown to result in the formation of different compounds. For example, studies using 5,6-dihydroxyindole as substrate found that the predominant product was the 2-2'-linked dimer 2-(5,6-dihydroxy-1H-indol-2-yl)-1H-indole-5,6-diol when metal ions were added, but the 2-4'-linked dimer 2-(5,6-dihydroxy-1H-indol-4-yl)-1H-indole-5,6-diol when tyrosinase was added [Napolitano85]. When peroxidase was added to the reaction, the 2-4'-linked dimer was still formed, but a third product, the 2-7'-linked dimer 2-(5,6-dihydroxy-1H-indol-7-yl)-1H-indole-5,6-diol was also present [Prota91]. Similarly, when indole-5,6-quinone-2-carboxylate was used as substrate, the predominant product was the 4-4'-linked dimer 4-(2-carboxylato-5,6-dihydroxy-1H-indol-4-yl)-5,6-dihydroxy-1H-indole-2-carboxylate when metal ions were added, but the 4-7'-linked dimer 7-(2-carboxylato-5,6-dihydroxy-1H-indol-4-yl)-5,6-dihydroxy-1H-indole-2-carboxylate when tyrosinase was added [Prota91].

Defects in TYR result in various forms of albinism. Mutations in TYRP1 in mice result in brown fur, but mutations in the human gene result in a form of oculocutaneous albinism (OCA3).
